rbpjb (ZFIN:ZDB-GENE-070319-1)
Organism: Danio rerio
Type: Gene Ontology causal activity model

Annotated activities:
- rbpjb acts causally upstream of or within neurogenesis [genetic interaction: PMID 17098223]
- rbpjb acts causally upstream of or within artery development [genetic interaction: PMID 23818617]
- rbpjb acts causally upstream of or within adrenal gland development [genetic interaction: PMID 21871448]
- rbpjb acts causally upstream of or within determination of left/right asymmetry in lateral mesoderm [genetic interaction: PMID 20876649]
- rbpjb acts causally upstream of or within pronephric glomerulus development [genetic interaction: PMID 21871448]
- rbpjb acts causally upstream of or within somitogenesis [genetic interaction: PMID 16545363]
- rbpjb acts causally upstream of or within sprouting angiogenesis [genetic interaction: PMID 17259972]
- rbpjb acts causally upstream of or within heart development [mutant phenotype: PMID 17098223]
- rbpjb acts causally upstream of or within podocyte cell fate commitment [genetic interaction: PMID 21871448]
- rbpjb acts causally upstream of or within determination of left/right symmetry [genetic interaction: PMID 17098223]
- rbpjb acts causally upstream of or within pronephric duct development [genetic interaction: PMID 21871448]